Compound: Dihydro-4,4-dimethyl-2,3-furandione
KEGG compound C01125
Also called: 2-Dehydropantoyl lactone; 2-Dehydropantolactone

Properties:
- Formula: C6H8O3
- Exact mass: 128.0473
- Mol weight: 128.13

Reactions:
- (R)-Pantolactone + NADP+ <=> Dihydro-4,4-dimethyl-2,3-furandione + NADPH + H+ (R03155, EC 1.1.1.168, 1.1.1.214)
- (R)-Pantolactone + Acceptor <=> Dihydro-4,4-dimethyl-2,3-furandione + Reduced acceptor (R03156, EC 1.1.99.27)

Cross-references:
- CAS: 13031-04-4
- PubChem: 4356
- ChEBI: 18395
- NIKKAJI: J27.237J
